Target: HPX
Organism: Homo sapiens
Identifier: P02790
Protein name: Hemopexin

Regulation collected from pathway and interaction resources:
1. Transcription factors without a cited paper, each regulates transcription of HPX: CEBPA [PAZAR, RegNetwork, TRED, DoRothEA confidence A]

Intercellular roles and location: ecm, extracellular, intracellular, ligand, secreted